Pathway figure: Genes Influencing Circadian Differences in Blood Pressure in Hypertensive Mice
Paper: Genes Influencing Circadian Differences in Blood Pressure in Hypertensive Mice. Francine Z. Marques, et al. PLoS One. 2011;6(4):e19203. PMC3082552, F5
Candidate Mus musculus genes, from OCR of the figure and alias matching: st, Gal, Actg2

Caption: The networks were constructed using the Ingenuity Pathway Analysis (IPA, Ingenuity® Systems, www.ingenuity.com) application. Genes over-expressed in our gene list are represented by green and genes under-expressed by red.
